A mathematical model (Homo sapiens)

224. Regulation_of_PADI4_on_HIST1H4F_using_Dephosphorylation (dephosphorylation): NonActive_HIST1H4F => Active_HIST1H4F
   inhibitor: Active_PADI4
225. Regulation_of_PADI4_on_HIST1H4A_using_Dephosphorylation (dephosphorylation): NonActive_HIST1H4A => Active_HIST1H4A
   inhibitor: Active_PADI4
226. Regulation_of_PADI4_on_HIST1H4B_using_Dephosphorylation (dephosphorylation): NonActive_HIST1H4B => Active_HIST1H4B
   inhibitor: Active_PADI4
227. Regulation_of_PADI4_on_HIST1H4C_using_Dephosphorylation (dephosphorylation): NonActive_HIST1H4C => Active_HIST1H4C
   inhibitor: Active_PADI4
228. Regulation_of_PADI4_on_HIST1H4D_using_Dephosphorylation (dephosphorylation): NonActive_HIST1H4D => Active_HIST1H4D
   inhibitor: Active_PADI4
229. Regulation_of_PADI4_on_HIST1H4E_using_Dephosphorylation (dephosphorylation): NonActive_HIST1H4E => Active_HIST1H4E
   inhibitor: Active_PADI4
230. Regulation_of_PADI4_on_HIST1H4H_using_Dephosphorylation (dephosphorylation): NonActive_HIST1H4H => Active_HIST1H4H
   inhibitor: Active_PADI4
231. Regulation_of_PADI4_on_HIST1H4I_using_Dephosphorylation (dephosphorylation): NonActive_HIST1H4I => Active_HIST1H4I
   inhibitor: Active_PADI4
232. Regulation_of_PADI4_on_HIST1H4J_using_Dephosphorylation (dephosphorylation): NonActive_HIST1H4J => Active_HIST1H4J
   inhibitor: Active_PADI4
233. Regulation_of_PADI4_on_HIST1H4K_using_Dephosphorylation (dephosphorylation): NonActive_HIST1H4K => Active_HIST1H4K
   inhibitor: Active_PADI4
234. Regulation_of_PADI4_on_HIST1H4L_using_Dephosphorylation (dephosphorylation): NonActive_HIST1H4L => Active_HIST1H4L
   inhibitor: Active_PADI4
235. Regulation_of_PADI4_on_HIST2H4A_using_Dephosphorylation (dephosphorylation): NonActive_HIST2H4A => Active_HIST2H4A
   inhibitor: Active_PADI4
236. Regulation_of_PADI4_on_HIST2H4B_using_Dephosphorylation (dephosphorylation): NonActive_HIST2H4B => Active_HIST2H4B
   inhibitor: Active_PADI4
237. Regulation_of_NuA4_on_HIST4H4_using_Acetylation: NonActive_HIST4H4 => Active_HIST4H4
   catalyst: Active_NuA4/Tip60 HAT complex
238. Regulation_of_NuA4_on_HIST1H4F_using_Acetylation: NonActive_HIST1H4F => Active_HIST1H4F
   catalyst: Active_NuA4/Tip60 HAT complex
239. Regulation_of_NuA4_on_HIST1H4A_using_Acetylation: NonActive_HIST1H4A => Active_HIST1H4A
   catalyst: Active_NuA4/Tip60 HAT complex
240. Regulation_of_NuA4_on_HIST1H4B_using_Acetylation: NonActive_HIST1H4B => Active_HIST1H4B
   catalyst: Active_NuA4/Tip60 HAT complex
241. Regulation_of_NuA4_on_HIST1H4C_using_Acetylation: NonActive_HIST1H4C => Active_HIST1H4C
   catalyst: Active_NuA4/Tip60 HAT complex
242. Regulation_of_NuA4_on_HIST1H4D_using_Acetylation: NonActive_HIST1H4D => Active_HIST1H4D
   catalyst: Active_NuA4/Tip60 HAT complex
243. Regulation_of_NuA4_on_HIST1H4E_using_Acetylation: NonActive_HIST1H4E => Active_HIST1H4E
   catalyst: Active_NuA4/Tip60 HAT complex
244. Regulation_of_NuA4_on_HIST1H4H_using_Acetylation: NonActive_HIST1H4H => Active_HIST1H4H
   catalyst: Active_NuA4/Tip60 HAT complex
245. Regulation_of_NuA4_on_HIST1H4I_using_Acetylation: NonActive_HIST1H4I => Active_HIST1H4I
   catalyst: Active_NuA4/Tip60 HAT complex
246. Regulation_of_NuA4_on_HIST1H4J_using_Acetylation: NonActive_HIST1H4J => Active_HIST1H4J
   catalyst: Active_NuA4/Tip60 HAT complex
247. Regulation_of_NuA4_on_HIST1H4K_using_Acetylation: NonActive_HIST1H4K => Active_HIST1H4K
   catalyst: Active_NuA4/Tip60 HAT complex
248. Regulation_of_NuA4_on_HIST1H4L_using_Acetylation: NonActive_HIST1H4L => Active_HIST1H4L
   catalyst: Active_NuA4/Tip60 HAT complex
249. Regulation_of_NuA4_on_HIST2H4A_using_Acetylation: NonActive_HIST2H4A => Active_HIST2H4A
   catalyst: Active_NuA4/Tip60 HAT complex
250. Regulation_of_NuA4_on_HIST2H4B_using_Acetylation: NonActive_HIST2H4B => Active_HIST2H4B
   catalyst: Active_NuA4/Tip60 HAT complex
251. Regulation_of_HIST4H4_on_TP53BP1_using_Physical Interaction (conformational transition): NonActive_TP53BP1 => Active_TP53BP1
   catalyst: Active_HIST4H4
252. Regulation_of_HIST1H4F_on_TP53BP1_using_Physical Interaction (conformational transition): NonActive_TP53BP1 => Active_TP53BP1
   catalyst: Active_HIST1H4F
253. Regulation_of_HIST1H4A_on_TP53BP1_using_Physical Interaction (conformational transition): NonActive_TP53BP1 => Active_TP53BP1
   catalyst: Active_HIST1H4A
254. Regulation_of_HIST1H4B_on_TP53BP1_using_Physical Interaction (conformational transition): NonActive_TP53BP1 => Active_TP53BP1
   catalyst: Active_HIST1H4B
255. Regulation_of_HIST1H4C_on_TP53BP1_using_Physical Interaction (conformational transition): NonActive_TP53BP1 => Active_TP53BP1
   catalyst: Active_HIST1H4C
256. Regulation_of_HIST1H4D_on_TP53BP1_using_Physical Interaction (conformational transition): NonActive_TP53BP1 => Active_TP53BP1
   catalyst: Active_HIST1H4D
257. Regulation_of_HIST1H4E_on_TP53BP1_using_Physical Interaction (conformational transition): NonActive_TP53BP1 => Active_TP53BP1
   catalyst: Active_HIST1H4E
258. Regulation_of_HIST1H4H_on_TP53BP1_using_Physical Interaction (conformational transition): NonActive_TP53BP1 => Active_TP53BP1
   catalyst: Active_HIST1H4H
259. Regulation_of_HIST1H4I_on_TP53BP1_using_Physical Interaction (conformational transition): NonActive_TP53BP1 => Active_TP53BP1
   catalyst: Active_HIST1H4I
260. Regulation_of_HIST1H4J_on_TP53BP1_using_Physical Interaction (conformational transition): NonActive_TP53BP1 => Active_TP53BP1
   catalyst: Active_HIST1H4J
261. Regulation_of_HIST1H4K_on_TP53BP1_using_Physical Interaction (conformational transition): NonActive_TP53BP1 => Active_TP53BP1
   catalyst: Active_HIST1H4K
262. Regulation_of_HIST1H4L_on_TP53BP1_using_Physical Interaction (conformational transition): NonActive_TP53BP1 => Active_TP53BP1
   catalyst: Active_HIST1H4L
263. Regulation_of_HIST2H4A_on_TP53BP1_using_Physical Interaction (conformational transition): NonActive_TP53BP1 => Active_TP53BP1
   catalyst: Active_HIST2H4A
264. Regulation_of_HIST2H4B_on_TP53BP1_using_Physical Interaction (conformational transition): NonActive_TP53BP1 => Active_TP53BP1
   catalyst: Active_HIST2H4B
265. Regulation_of_SUV420H1_on_HIST4H4_using_Methylation: NonActive_HIST4H4 => Active_HIST4H4
   catalyst: Active_SUV420H1
266. Regulation_of_SUV420H1_on_HIST1H4F_using_Methylation: NonActive_HIST1H4F => Active_HIST1H4F
   catalyst: Active_SUV420H1
267. Regulation_of_SUV420H1_on_HIST1H4A_using_Methylation: NonActive_HIST1H4A => Active_HIST1H4A
   catalyst: Active_SUV420H1
268. Regulation_of_SUV420H1_on_HIST1H4B_using_Methylation: NonActive_HIST1H4B => Active_HIST1H4B
   catalyst: Active_SUV420H1
269. Regulation_of_SUV420H1_on_HIST1H4C_using_Methylation: NonActive_HIST1H4C => Active_HIST1H4C
   catalyst: Active_SUV420H1
270. Regulation_of_SUV420H1_on_HIST1H4D_using_Methylation: NonActive_HIST1H4D => Active_HIST1H4D
   catalyst: Active_SUV420H1
271. Regulation_of_SUV420H1_on_HIST1H4E_using_Methylation: NonActive_HIST1H4E => Active_HIST1H4E
   catalyst: Active_SUV420H1
272. Regulation_of_SUV420H1_on_HIST1H4H_using_Methylation: NonActive_HIST1H4H => Active_HIST1H4H
   catalyst: Active_SUV420H1
273. Regulation_of_SUV420H1_on_HIST1H4I_using_Methylation: NonActive_HIST1H4I => Active_HIST1H4I
   catalyst: Active_SUV420H1
274. Regulation_of_SUV420H1_on_HIST1H4J_using_Methylation: NonActive_HIST1H4J => Active_HIST1H4J
   catalyst: Active_SUV420H1
275. Regulation_of_SUV420H1_on_HIST1H4K_using_Methylation: NonActive_HIST1H4K => Active_HIST1H4K
   catalyst: Active_SUV420H1
276. Regulation_of_SUV420H1_on_HIST1H4L_using_Methylation: NonActive_HIST1H4L => Active_HIST1H4L
   catalyst: Active_SUV420H1
277. Regulation_of_SUV420H1_on_HIST2H4A_using_Methylation: NonActive_HIST2H4A => Active_HIST2H4A
   catalyst: Active_SUV420H1
278. Regulation_of_SUV420H1_on_HIST2H4B_using_Methylation: NonActive_HIST2H4B => Active_HIST2H4B
   catalyst: Active_SUV420H1
279. Regulation_of_CK2_on_HIST4H4_using_Phosphorylation (phosphorylation): NonActive_HIST4H4 => Active_HIST4H4
   inhibitor: Active_Caseine Kinase 2
280. Regulation_of_CK2_on_HIST1H4F_using_Phosphorylation (phosphorylation): NonActive_HIST1H4F => Active_HIST1H4F
   inhibitor: Active_Caseine Kinase 2
281. Regulation_of_CK2_on_HIST1H4A_using_Phosphorylation (phosphorylation): NonActive_HIST1H4A => Active_HIST1H4A
   inhibitor: Active_Caseine Kinase 2
282. Regulation_of_CK2_on_HIST1H4B_using_Phosphorylation (phosphorylation): NonActive_HIST1H4B => Active_HIST1H4B
   inhibitor: Active_Caseine Kinase 2
283. Regulation_of_CK2_on_HIST1H4C_using_Phosphorylation (phosphorylation): NonActive_HIST1H4C => Active_HIST1H4C
   inhibitor: Active_Caseine Kinase 2
284. Regulation_of_CK2_on_HIST1H4D_using_Phosphorylation (phosphorylation): NonActive_HIST1H4D => Active_HIST1H4D
   inhibitor: Active_Caseine Kinase 2
285. Regulation_of_CK2_on_HIST1H4E_using_Phosphorylation (phosphorylation): NonActive_HIST1H4E => Active_HIST1H4E
   inhibitor: Active_Caseine Kinase 2
286. Regulation_of_CK2_on_HIST1H4H_using_Phosphorylation (phosphorylation): NonActive_HIST1H4H => Active_HIST1H4H
   inhibitor: Active_Caseine Kinase 2
287. Regulation_of_CK2_on_HIST1H4I_using_Phosphorylation (phosphorylation): NonActive_HIST1H4I => Active_HIST1H4I
   inhibitor: Active_Caseine Kinase 2
288. Regulation_of_CK2_on_HIST1H4J_using_Phosphorylation (phosphorylation): NonActive_HIST1H4J => Active_HIST1H4J
   inhibitor: Active_Caseine Kinase 2
289. Regulation_of_CK2_on_HIST1H4K_using_Phosphorylation (phosphorylation): NonActive_HIST1H4K => Active_HIST1H4K
   inhibitor: Active_Caseine Kinase 2
290. Regulation_of_CK2_on_HIST1H4L_using_Phosphorylation (phosphorylation): NonActive_HIST1H4L => Active_HIST1H4L
   inhibitor: Active_Caseine Kinase 2
291. Regulation_of_CK2_on_HIST2H4A_using_Phosphorylation (phosphorylation): NonActive_HIST2H4A => Active_HIST2H4A
   inhibitor: Active_Caseine Kinase 2
292. Regulation_of_CK2_on_HIST2H4B_using_Phosphorylation (phosphorylation): NonActive_HIST2H4B => Active_HIST2H4B
   inhibitor: Active_Caseine Kinase 2
293. Regulation_of_SUV420H2_on_HIST4H4_using_Methylation: NonActive_HIST4H4 => Active_HIST4H4
   catalyst: Active_SUV420H2
294. Regulation_of_SUV420H2_on_HIST1H4F_using_Methylation: NonActive_HIST1H4F => Active_HIST1H4F
   catalyst: Active_SUV420H2
295. Regulation_of_SUV420H2_on_HIST1H4A_using_Methylation: NonActive_HIST1H4A => Active_HIST1H4A
   catalyst: Active_SUV420H2
296. Regulation_of_SUV420H2_on_HIST1H4B_using_Methylation: NonActive_HIST1H4B => Active_HIST1H4B
   catalyst: Active_SUV420H2
297. Regulation_of_SUV420H2_on_HIST1H4C_using_Methylation: NonActive_HIST1H4C => Active_HIST1H4C
   catalyst: Active_SUV420H2
298. Regulation_of_SUV420H2_on_HIST1H4D_using_Methylation: NonActive_HIST1H4D => Active_HIST1H4D
   catalyst: Active_SUV420H2
299. Regulation_of_SUV420H2_on_HIST1H4E_using_Methylation: NonActive_HIST1H4E => Active_HIST1H4E
   catalyst: Active_SUV420H2
300. Regulation_of_SUV420H2_on_HIST1H4H_using_Methylation: NonActive_HIST1H4H => Active_HIST1H4H
   catalyst: Active_SUV420H2
301. Regulation_of_SUV420H2_on_HIST1H4I_using_Methylation: NonActive_HIST1H4I => Active_HIST1H4I
   catalyst: Active_SUV420H2
302. Regulation_of_SUV420H2_on_HIST1H4J_using_Methylation: NonActive_HIST1H4J => Active_HIST1H4J
   catalyst: Active_SUV420H2
303. Regulation_of_SUV420H2_on_HIST1H4K_using_Methylation: NonActive_HIST1H4K => Active_HIST1H4K
   catalyst: Active_SUV420H2
304. Regulation_of_SUV420H2_on_HIST1H4L_using_Methylation: NonActive_HIST1H4L => Active_HIST1H4L
   catalyst: Active_SUV420H2
305. Regulation_of_SUV420H2_on_HIST2H4A_using_Methylation: NonActive_HIST2H4A => Active_HIST2H4A
   catalyst: Active_SUV420H2
306. Regulation_of_SUV420H2_on_HIST2H4B_using_Methylation: NonActive_HIST2H4B => Active_HIST2H4B
   catalyst: Active_SUV420H2
307. Regulation_of_RNF2_on_H2AFY_using_Ubiquitination (ubiquitination): NonActive_H2AFY => Active_H2AFY
   inhibitor: Active_RNF2
308. Regulation_of_RNF2_on_H2AFX_using_Ubiquitination (ubiquitination): NonActive_H2AFX => Active_H2AFX
   inhibitor: Active_RNF2
309. Regulation_of_RNF2_on_HIST1H2AA_using_Ubiquitination (ubiquitination): NonActive_HIST1H2AA => Active_HIST1H2AA
   inhibitor: Active_RNF2
310. Regulation_of_RNF2_on_H2AFZ_using_Ubiquitination (ubiquitination): NonActive_H2AFZ => Active_H2AFZ
   inhibitor: Active_RNF2
311. Regulation_of_RNF2_on_H2AFB1_using_Ubiquitination (ubiquitination): NonActive_H2AFB1 => Active_H2AFB1
   inhibitor: Active_RNF2
312. Regulation_of_RNF2_on_H2AFB2_using_Ubiquitination (ubiquitination): NonActive_H2AFB2 => Active_H2AFB2
   inhibitor: Active_RNF2
313. Regulation_of_RNF2_on_H2AFY2_using_Ubiquitination (ubiquitination): NonActive_H2AFY2 => Active_H2AFY2
   inhibitor: Active_RNF2
314. Regulation_of_RNF2_on_H2AFB3_using_Ubiquitination (ubiquitination): NonActive_H2AFB3 => Active_H2AFB3
   inhibitor: Active_RNF2
315. Regulation_of_RNF2_on_H2AFJ_using_Ubiquitination (ubiquitination): NonActive_H2AFJ => Active_H2AFJ
   inhibitor: Active_RNF2
316. Regulation_of_RNF2_on_H2AFV_using_Ubiquitination (ubiquitination): NonActive_H2AFV => Active_H2AFV
   inhibitor: Active_RNF2
317. Regulation_of_PADI4_on_HIST2H3C_using_Other: NonActive_HIST2H3C => Active_HIST2H3C
   inhibitor: Active_PADI4
318. Regulation_of_PADI4_on_HIST1H3A_using_Other: NonActive_HIST1H3A => Active_HIST1H3A
   inhibitor: Active_PADI4
319. Regulation_of_PADI4_on_HIST1H3B_using_Other: NonActive_HIST1H3B => Active_HIST1H3B
   inhibitor: Active_PADI4
320. Regulation_of_PADI4_on_HIST1H3C_using_Other: NonActive_HIST1H3C => Active_HIST1H3C
   inhibitor: Active_PADI4
321. Regulation_of_PADI4_on_HIST1H2AD_using_Other: NonActive_HIST1H2AD => Active_HIST1H2AD
   inhibitor: Active_PADI4
322. Regulation_of_PADI4_on_HIST1H3E_using_Other: NonActive_HIST1H3E => Active_HIST1H3E
   inhibitor: Active_PADI4
323. Regulation_of_PADI4_on_HIST1H3F_using_Other: NonActive_HIST1H3F => Active_HIST1H3F
   inhibitor: Active_PADI4
324. Regulation_of_PADI4_on_HIST1H3G_using_Other: NonActive_HIST1H3G => Active_HIST1H3G
   inhibitor: Active_PADI4
325. Regulation_of_PADI4_on_HIST1H3H_using_Other: NonActive_HIST1H3H => Active_HIST1H3H
   inhibitor: Active_PADI4
326. Regulation_of_PADI4_on_HIST1H3I_using_Other: NonActive_HIST1H3I => Active_HIST1H3I
   inhibitor: Active_PADI4
327. Regulation_of_PADI4_on_HIST1H3J_using_Other: NonActive_HIST1H3J => Active_HIST1H3J
   inhibitor: Active_PADI4
328. Regulation_of_PADI4_on_H3F3A_using_Other: NonActive_H3F3A => Active_H3F3A
   inhibitor: Active_PADI4
329. Regulation_of_PADI4_on_H3F3B_using_Other: NonActive_H3F3B => Active_H3F3B
   inhibitor: Active_PADI4
330. Regulation_of_PADI4_on_HIST2H3A_using_Other: NonActive_HIST2H3A => Active_HIST2H3A
   inhibitor: Active_PADI4
331. Regulation_of_PADI4_on_HIST2H3D_using_Other: NonActive_HIST2H3D => Active_HIST2H3D
   inhibitor: Active_PADI4
332. Regulation_of_HIST2H3C_on_TP53BP1_using_Physical Interaction (conformational transition): NonActive_TP53BP1 => Active_TP53BP1
   catalyst: Active_HIST2H3C
333. Regulation_of_HIST1H3A_on_TP53BP1_using_Physical Interaction (conformational transition): NonActive_TP53BP1 => Active_TP53BP1
   catalyst: Active_HIST1H3A
334. Regulation_of_HIST1H3B_on_TP53BP1_using_Physical Interaction (conformational transition): NonActive_TP53BP1 => Active_TP53BP1
   catalyst: Active_HIST1H3B
335. Regulation_of_HIST1H3C_on_TP53BP1_using_Physical Interaction (conformational transition): NonActive_TP53BP1 => Active_TP53BP1
   catalyst: Active_HIST1H3C
336. Regulation_of_HIST1H2AD_on_TP53BP1_using_Physical Interaction (conformational transition): NonActive_TP53BP1 => Active_TP53BP1
   catalyst: Active_HIST1H2AD
337. Regulation_of_HIST1H3E_on_TP53BP1_using_Physical Interaction (conformational transition): NonActive_TP53BP1 => Active_TP53BP1
   catalyst: Active_HIST1H3E
338. Regulation_of_HIST1H3F_on_TP53BP1_using_Physical Interaction (conformational transition): NonActive_TP53BP1 => Active_TP53BP1
   catalyst: Active_HIST1H3F
339. Regulation_of_HIST1H3G_on_TP53BP1_using_Physical Interaction (conformational transition): NonActive_TP53BP1 => Active_TP53BP1
   catalyst: Active_HIST1H3G
340. Regulation_of_HIST1H3H_on_TP53BP1_using_Physical Interaction (conformational transition): NonActive_TP53BP1 => Active_TP53BP1
   catalyst: Active_HIST1H3H
341. Regulation_of_HIST1H3I_on_TP53BP1_using_Physical Interaction (conformational transition): NonActive_TP53BP1 => Active_TP53BP1
   catalyst: Active_HIST1H3I
342. Regulation_of_HIST1H3J_on_TP53BP1_using_Physical Interaction (conformational transition): NonActive_TP53BP1 => Active_TP53BP1
   catalyst: Active_HIST1H3J
343. Regulation_of_H3F3A_on_TP53BP1_using_Physical Interaction (conformational transition): NonActive_TP53BP1 => Active_TP53BP1
   catalyst: Active_H3F3A
344. Regulation_of_H3F3B_on_TP53BP1_using_Physical Interaction (conformational transition): NonActive_TP53BP1 => Active_TP53BP1
   catalyst: Active_H3F3B
345. Regulation_of_HIST2H3A_on_TP53BP1_using_Physical Interaction (conformational transition): NonActive_TP53BP1 => Active_TP53BP1
   catalyst: Active_HIST2H3A
346. Regulation_of_HIST2H3D_on_TP53BP1_using_Physical Interaction (conformational transition): NonActive_TP53BP1 => Active_TP53BP1
   catalyst: Active_HIST2H3D
347. Regulation_of_RNF20-RNF40_on_HIST3H2BB_using_Ubiquitination (ubiquitination): NonActive_HIST3H2BB => Active_HIST3H2BB
   catalyst: Active_RNF20-RNF40
348. Regulation_of_RNF20-RNF40_on_HIST1H2BM_using_Ubiquitination (ubiquitination): NonActive_HIST1H2BM => Active_HIST1H2BM
   catalyst: Active_RNF20-RNF40
349. Regulation_of_RNF20-RNF40_on_HIST1H2BA_using_Ubiquitination (ubiquitination): NonActive_HIST1H2BA => Active_HIST1H2BA
   catalyst: Active_RNF20-RNF40
350. Regulation_of_RNF20-RNF40_on_HIST1H2BC_using_Ubiquitination (ubiquitination): NonActive_HIST1H2BC => Active_HIST1H2BC
   catalyst: Active_RNF20-RNF40
351. Regulation_of_RNF20-RNF40_on_HIST1H2BD_using_Ubiquitination (ubiquitination): NonActive_HIST1H2BD => Active_HIST1H2BD
   catalyst: Active_RNF20-RNF40
352. Regulation_of_RNF20-RNF40_on_HIST1H2BE_using_Ubiquitination (ubiquitination): NonActive_HIST1H2BE => Active_HIST1H2BE
   catalyst: Active_RNF20-RNF40
353. Regulation_of_RNF20-RNF40_on_HIST1H2BF_using_Ubiquitination (ubiquitination): NonActive_HIST1H2BF => Active_HIST1H2BF
   catalyst: Active_RNF20-RNF40
354. Regulation_of_RNF20-RNF40_on_HIST1H2BG_using_Ubiquitination (ubiquitination): NonActive_HIST1H2BG => Active_HIST1H2BG
   catalyst: Active_RNF20-RNF40
355. Regulation_of_RNF20-RNF40_on_HIST1H2BH_using_Ubiquitination (ubiquitination): NonActive_HIST1H2BH => Active_HIST1H2BH
   catalyst: Active_RNF20-RNF40
356. Regulation_of_RNF20-RNF40_on_HIST1H2BI_using_Ubiquitination (ubiquitination): NonActive_HIST1H2BI => Active_HIST1H2BI
   catalyst: Active_RNF20-RNF40
357. Regulation_of_RNF20-RNF40_on_HIST1H2BJ_using_Ubiquitination (ubiquitination): NonActive_HIST1H2BJ => Active_HIST1H2BJ
   catalyst: Active_RNF20-RNF40
358. Regulation_of_RNF20-RNF40_on_HIST1H2BK_using_Ubiquitination (ubiquitination): NonActive_HIST1H2BK => Active_HIST1H2BK
   catalyst: Active_RNF20-RNF40
359. Regulation_of_RNF20-RNF40_on_HIST1H2BL_using_Ubiquitination (ubiquitination): NonActive_HIST1H2BL => Active_HIST1H2BL
   catalyst: Active_RNF20-RNF40
360. Regulation_of_RNF20-RNF40_on_HIST1H2BN_using_Ubiquitination (ubiquitination): NonActive_HIST1H2BN => Active_HIST1H2BN
   catalyst: Active_RNF20-RNF40
361. Regulation_of_RNF20-RNF40_on_HIST2H2BE_using_Ubiquitination (ubiquitination): NonActive_HIST2H2BE => Active_HIST2H2BE
   catalyst: Active_RNF20-RNF40
362. Regulation_of_RNF20-RNF40_on_HIST2H2BF_using_Ubiquitination (ubiquitination): NonActive_HIST2H2BF => Active_HIST2H2BF
   catalyst: Active_RNF20-RNF40
363. Regulation_of_LIG3_on_Damage processing_using_Transcription Regulation (transcription): Damage processing => Damage processing
   catalyst: Active_LIG3
364. Regulation_of_E2F1_on_BRCA1_using_Transcription Regulation (transcription): mRNA_BRCA1 => NonActive_BRCA1
   catalyst: Active_E2F1
365. Regulation_of_DSB_on_H2AFX_using_Transcription Regulation (transcription): mRNA_H2AFX => NonActive_H2AFX
   catalyst: Double Strand Break
366. Regulation_of_E2F1_on_CHEK1_using_Transcription Regulation (transcription): mRNA_CHEK1 => NonActive_CHEK1
   catalyst: Active_E2F1
367. Regulation_of_LIG4_on_Damage processing_using_Transcription Regulation (transcription): Damage processing => Damage processing
   catalyst: Active_LIG4
368. Regulation_of_E2F1_on_RAD51_using_Transcription Regulation (transcription): mRNA_RAD51 => NonActive_RAD51
   catalyst: Active_E2F1
369. Regulation_of_PNKP_on_Damage processing_using_Transcription Regulation (transcription): Damage processing => Damage processing
   catalyst: Active_PNKP
370. Regulation_of_FOXM1_on_BRCA2_using_Transcription Regulation (transcription): mRNA_BRCA2 => NonActive_BRCA2
   catalyst: Active_FOXM1
371. Regulation_of_TP53_on_CDC25C_using_Transcription Regulation (transcription): mRNA_CDC25C => NonActive_CDC25C
   inhibitor: Active_TP53
372. Regulation_of_TP53_on_PCNA_using_Transcription Regulation (transcription): mRNA_PCNA => NonActive_PCNA
   catalyst: Active_TP53
373. Regulation_of_TP53_on_PADI4_using_Transcription Regulation (transcription): mRNA_PADI4 => Active_PADI4
   catalyst: Active_TP53

This is Response to DSB (SPIKE map).

Organism: Homo sapiens

DNA double-strand breaks (DSBs) arise in cells from and exogenous and endogenous attacks on the DNA backbone. Ionizing radiation (IR)] is the main exogenous cause of DSB. Proper repair of DSBs is critical and essential for maintaining genomic integrity and stability. Eukaryotic organisms have evolved multi-potent and efficient mechanisms to repair DSBs that are divided primarily into two types of pathways: nonhomologous end joining (NHEJ) and homologous recombination (HR). The DSB repair pathways appear to compete for DSBs, but the balance between them might depend on the cell types and during different cell cycle phases of a single cell type. The selection and regulation of the DSB repair pathway involved the regulated expression and phosphorylation of repair proteins, and the availability of homologous repair templates. In order to enable a better accessibility of the repair factors to the damaged DNA, the surrounding chromatin is modified. The histone modifications includes specific phosphorylations, acetylations, ubiquitinations, and methylations, (and the reversed of these modifications), and exchange of specific histone variants, during and following the complementation of the repair process. While most DSB repair proteins appear to function exclusively in NHEJ or HR, a number of proteins influence both pathways, including the MRN ( MRE11-RAD50-NBS1) complex, BRCA1, histone H2AX, PARP-1, RAD18, DNA-dependent protein kinase catalytic subunit (DNA-PKcs), and ATM.. DNA-PKcs plays a role in mammalian NHEJ, but it also influences HR through a complex regulatory network that may involve crosstalk with ATM, and the regulation of at least 12 proteins involved in HR that are phosphorylated by DNA-PKcs and/or ATM. (part 3 of 3)